Delta14-sterol reductase
EC 1.3.1.70
Class: Oxidoreductases > Acting on the CH-CH group of donors > With NAD+ or NADP+ as acceptor
Systematic name: 4,4-dimethyl-5alpha-cholesta-8,24-dien-3beta-ol:NADP+ Delta14-oxidoreductase

[Reaction]
4,4-dimethyl-5alpha-cholesta-8,24-dien-3beta-ol + NADP+ = 4,4-dimethyl-5alpha-cholesta-8,14,24-trien-3beta-ol + NADPH + H+

[Reactions in KEGG]
4alpha-Methyl-5alpha-ergosta-8,14,24(28)-trien-3beta-ol + NADPH + H+ <=> 4alpha-Methylfecosterol + NADP+ (R07483)
14-Demethyllanosterol + NADP+ <=> 4,4-Dimethyl-5alpha-cholesta-8,14,24-trien-3beta-ol + NADPH + H+ (R05639)

[Substrates]
4,4-dimethyl-5alpha-cholesta-8,24-dien-3beta-ol; NADP+

[Products]
4,4-dimethyl-5alpha-cholesta-8,14,24-trien-3beta-ol; NADPH; H+

[Pathways]
Steroid biosynthesis (map00100)
Metabolic pathways (map01100)
Biosynthesis of secondary metabolites (map01110)

[Comment]
This enzyme acts on a range of steroids with a 14(15)-double bond.

[Orthologs]
Delta14-sterol reductase (lamin-B receptor) (LBR, K19532): human LBR
Delta14-sterol reductase (TM7SF2, ERG24, K00222): human TM7SF2; budding yeast ERG24; Arabidopsis FK

[History]
EC 1.3.1.70 created 2001

[References]
Bottema CK and Parks LW. Delta14-sterol reductase in Saccharomyces cerevisiae. Biochim Biophys Acta 531:301-7 (1978) PMID:32908
Paik YK et al. Microsomal enzymes of cholesterol biosynthesis from lanosterol. Characterization, solubilization, and partial purification of NADPH-dependent delta 8,14-steroid 14-reductase. J Biol Chem 259:13413-23 (1984) PMID:6444198
